# Roxithromycin Drug Metabolism Action Pathway (PW144887)

Organism: Homo sapiens
Category: Drug Action

## Compounds and other labels in the diagram
Roxithromycin